A mathematical model

78. 3.1.3.70-RXN: ALPHA-D-MANNOSYL-3-PHOSPHOGLYCERATE + WATER => 2-O-ALPHA-MANNOSYL-D-GLYCERATE + Pi
79. 3.1.4.2-RXN: WATER + L-1-GLYCERO-PHOSPHORYLCHOLINE => CHOLINE + PROTON + GLYCEROL-3P
80. 3.2.1.1-RXN: 2 WATER + 3 Starch => GLC + ALPHA-MALTOSE
81. 3.4.17.13-RXN: WATER + CPD-13359 => CPD-13360 + D-ALANINE
82. 3.5.1.80-RXN: WATER + N-ACETYL-D-GALACTOSAMINE-6-PHOSPHATE <=> ACET + D-GALACTOSAMINE-6-PHOSPHATE
83. 3.6.1.17-RXN: WATER + CPD-609 => 2 PROTON + GTP + GMP
84. 3.6.1.41-RXN: WATER + ADENOSYL-P4 => 2 PROTON + 2 ADP
85. 325-BISPHOSPHATE-NUCLEOTIDASE-RXN: 3-5-ADP + WATER => AMP + Pi
86. 4-HYDROXY-2-KETOPIMELATE-LYSIS-RXN: CPD-804 <=> PYRUVATE + SUCC-S-ALD
87. 4-NITROPHENYLPHOSPHATASE-RXN: CPD-194 + WATER <=> PROTON + Pi + P-NITROPHENOL
88. 4.2.1.99-RXN: WATER + CPD-1136 => CPD-618
89. 4.2.3.12-RXN: DIHYDRONEOPTERIN-P3 => P3I + PROTON + 6-PYRUVOYL-5678-TETRAHYDROPTERIN
90. 4.3.1.17-RXN: SER => PYRUVATE + AMMONIUM
91. 4OHBENZOATE-OCTAPRENYLTRANSFER-RXN: OCTAPRENYL-DIPHOSPHATE + 4-hydroxybenzoate => PPI + 3-OCTAPRENYL-4-HYDROXYBENZOATE
92. 5-AMINOLEVULINIC-ACID-SYNTHASE-RXN: GLY + PROTON + SUC-COA <=> CARBON-DIOXIDE + 5-AMINO-LEVULINATE + CO-A
93. 5-FORMYL-THF-CYCLO-LIGASE-RXN: ATP + 5-FORMYL-THF => 5-10-METHENYL-THF + Pi + ADP
94. 5-OXOPROLINASE-ATP-HYDROLYSING-RXN: 5-OXOPROLINE + 2 WATER + ATP <=> GLT + PROTON + Pi + ADP
95. 5.1.2.3-RXN: S-3-HYDROXYBUTANOYL-COA <=> CPD-650
96. 5.1.3.20-RXN: ADP-D-GLYCERO-D-MANNO-HEPTOSE <=> ADP-L-GLYCERO-D-MANNO-HEPTOSE
97. 5.3.1.17-RXN: CPD-37 <=> CPD-343
98. 5.3.3.10-RXN: CPD-784 <=> CPD-785
99. 5.4.2.10-RXN: GLUCOSAMINE-1P <=> D-GLUCOSAMINE-6-P
100. 6-PHOSPHO-BETA-GLUCOSIDASE-RXN: WATER + CPD-507 => GLC + GLC-6-P
101. 6.3.2.10-RXN: CPD-209 + D-ALA-D-ALA + ATP => PROTON + Pi + C3 + ADP
102. 6PFRUCTPHOS-RXN: ATP + FRUCTOSE-6P => PROTON + FRUCTOSE-16-DIPHOSPHATE + ADP
103. 6PGLUCONOLACT-RXN: WATER + D-6-P-GLUCONO-DELTA-LACTONE => CPD-2961 + PROTON
104. 7-ALPHA-HYDROXYSTEROID-DEH-RXN: CHOLATE + NAD <=> CHOLANATE2 + NADH + PROTON
105. 7KAPSYN-RXN: CPD-558 + L-ALPHA-ALANINE + PROTON => 8-AMINO-7-OXONONANOATE + CARBON-DIOXIDE + CO-A
106. ACETALD-DEHYDROG-RXN: ACETALD + NAD + CO-A <=> NADH + PROTON + ACETYL-COA
107. ACETATE--COA-LIGASE-RXN: ATP + ACET + CO-A => AMP + PPI + ACETYL-COA
108. ACETATEKIN-RXN: ATP + ACET => ACETYL-P + ADP
109. ACETOLACTREDUCTOISOM-RXN: PROTON + NADPH + 2-ACETO-LACTATE => NADP + CPD-13357
110. ACETOLACTSYN-RXN: 2 PYRUVATE + PROTON <=> CARBON-DIOXIDE + 2-ACETO-LACTATE
111. ACETOOHBUTREDUCTOISOM-RXN: PROTON + NADPH + 2-ACETO-2-HYDROXY-BUTYRATE => NADP + 1-KETO-2-METHYLVALERATE
112. ACETOOHBUTSYN-RXN: PYRUVATE + 2-OXOBUTANOATE + PROTON <=> CARBON-DIOXIDE + 2-ACETO-2-HYDROXY-BUTYRATE
113. ACETYL-COA-ACETYLTRANSFER-RXN: 2 ACETYL-COA <=> ACETOACETYL-COA + CO-A
114. ACETYL-COA-CARBOXYLTRANSFER-RXN: ATP + HCO3 + ACETYL-COA => PROTON + Pi + MALONYL-COA + ADP
115. ACETYLGLUTKIN-RXN: ATP + ACETYL-GLU <=> N-ACETYL-GLUTAMYL-P + ADP
116. ACETYLHOMOSER-CYS-RXN: CPD-667 + HS <=> ACET + PROTON + HOMO-CYS
117. ACETYLORNDEACET-RXN: WATER + N-ALPHA-ACETYLORNITHINE <=> ACET + L-ORNITHINE
118. ACETYLORNTRANSAM-RXN: GLT + CPD-469 => 2-KETOGLUTARATE + N-ALPHA-ACETYLORNITHINE
119. ACET_bp_tx: ACET => x_ACET
120. ACONITATEDEHYDR-RXN: CIT <=> CIS-ACONITATE + WATER
121. ACONITATEHYDR-RXN: CIS-ACONITATE + WATER <=> THREO-DS-ISO-CITRATE
122. ACSERLY-RXN: ACETYLSERINE + HS <=> ACET + PROTON + CYS
123. ADCLY-RXN: 4-AMINO-4-DEOXYCHORISMATE <=> PYRUVATE + PROTON + P-AMINO-BENZOATE
124. ADDALT-RXN: DEOXYADENOSINE + WATER + PROTON <=> DEOXYINOSINE + AMMONIUM
125. ADENINE-DEAMINASE-RXN: WATER + PROTON + ADENINE <=> HYPOXANTHINE + AMMONIUM
126. ADENODEAMIN-RXN: WATER + PROTON + ADENOSINE <=> AMMONIUM + INOSINE
127. ADENOSINE-NUCLEOSIDASE-RXN: WATER + ADENOSINE => ADENINE + RIBOSE
128. ADENOSYLHOMOCYSTEINE-NUCLEOSIDASE-RXN: WATER + ADENOSYL-HOMO-CYS => ADENINE + CPD-564
129. ADENPHOSPHOR-RXN: Pi + ADENOSINE <=> RIBOSE-1P + ADENINE
130. ADENPRIBOSYLTRAN-RXN: PRPP + ADENINE => AMP + PPI
131. ADENYL-KIN-RXN: AMP + ATP <=> 2 ADP
132. ADENYLATECYC-RXN: ATP => CAMP + PPI
133. ADENYLOSUCCINATE-SYNTHASE-RXN: IMP + GTP + L-ASPARTATE => GDP + 2 PROTON + Pi + ADENYLOSUCC
134. ADENYLYLSULFKIN-RXN: ATP + APS <=> PROTON + PAPS + ADP
135. ADOMET-DMK-METHYLTRANSFER-RXN: CPD-12115 + S-ADENOSYLMETHIONINE => REDUCED-MENAQUINONE + PROTON + ADENOSYL-HOMO-CYS
136. ADPREDUCT-RXN: WATER + Ox-Thioredoxin + DADP <=> Red-Thioredoxin + ADP
137. AGMATIN-RXN: AGMATHINE + WATER <=> PUTRESCINE + UREA
138. AICARSYN-RXN: P-RIBOSYL-4-SUCCCARB-AMINOIMIDAZOLE <=> FUM + AICAR
139. AICARTRANSFORM-RXN: 10-FORMYL-THF + AICAR <=> THF + PHOSPHORIBOSYL-FORMAMIDO-CARBOXAMIDE
140. AIRS-RXN: 5-PHOSPHORIBOSYL-N-FORMYLGLYCINEAMIDINE + ATP => PROTON + Pi + 5-PHOSPHORIBOSYL-5-AMINOIMIDAZOLE + ADP
141. AKBLIG-RXN: GLY + ACETYL-COA <=> AMINO-OXOBUT + CO-A
142. ALANINE-AMINOTRANSFERASE-RXN: L-ALPHA-ALANINE + 2-KETOGLUTARATE <=> PYRUVATE + GLT
143. ALARACECAT-RXN: L-ALPHA-ALANINE <=> D-ALANINE
144. ALCOHOL-DEHYDROG-RXN: ETOH + NAD <=> ACETALD + NADH + PROTON
145. ALDOSE-1-EPIMERASE-RXN: ALPHA-GLUCOSE <=> GLC
146. ALDOSE1EPIM-RXN: GALACTOSE <=> ALPHA-D-GALACTOSE
147. ALLANTOATE-DEIMINASE-RXN: WATER + 2 PROTON + ALLANTOATE <=> CARBON-DIOXIDE + AMMONIUM + CPD0-2298
148. ALLANTOINASE-RXN: WATER + S-ALLANTOIN <=> PROTON + ALLANTOATE
149. ALPHA-AMYL-RXN: WATER + Starch => GLC
150. ALPHAGALACTOSID-RXN: WATER + MELIBIOSE => GLC + ALPHA-D-GALACTOSE
151. ALTRO-OXIDOREDUCT-RXN: NADH + PROTON + D-TAGATURONATE => NAD + D-ALTRONATE
152. ALTRODEHYDRAT-RXN: D-ALTRONATE <=> WATER + 2-DEHYDRO-3-DEOXY-D-GLUCONATE
153. AMACETOXID-RXN: WATER + OXYGEN-MOLECULE + AMINO-ACETONE => HYDROGEN-PEROXIDE + AMMONIUM + METHYL-GLYOXAL
154. AMINOPARATHION-PHOSPHATASE-RXN: WATER + AMINO-PARATHION => CPD-259 + PROTON + DIETHYLTHIOPHOSPHATE
155. AMMONIUM_tx: x_AMMONIUM <=> AMMONIUM
156. AMP-DEPHOSPHORYLATION-RXN: AMP + WATER => Pi + ADENOSINE
157. AMPSYN-RXN: ADENYLOSUCC <=> AMP + FUM
158. AMYLOMALT-RXN: MALTOTRIOSE + ALPHA-MALTOSE => GLC + MALTOTETRAOSE
159. ANTHRANSYN-RXN: GLN + CHORISMATE <=> PYRUVATE + GLT + PROTON + ANTHRANILATE
160. ARGDECARBOX-RXN: PROTON + ARG <=> AGMATHINE + CARBON-DIOXIDE
161. ARGININE-DEIMINASE-RXN: WATER + ARG <=> L-CITRULLINE + AMMONIUM
162. ARGININE-N-SUCCINYLTRANSFERASE-RXN: ARG + SUC-COA <=> CPD-421 + PROTON + CO-A
163. ARGSUCCINLYA-RXN: L-ARGININO-SUCCINATE <=> ARG + FUM
164. ARGSUCCINSYN-RXN: ATP + L-CITRULLINE + L-ASPARTATE => AMP + PROTON + PPI + L-ARGININO-SUCCINATE
165. ARYLDIALKYL-PHOSPHATASE-RXN: WATER + PARATHION => 2 PROTON + P-NITROPHENOL + DIETHYLTHIOPHOSPHATE
166. ASNSYNA-RXN: ATP + AMMONIUM + L-ASPARTATE => AMP + ASN + PROTON + PPI
167. ASNSYNB-RXN: WATER + ATP + GLN + L-ASPARTATE => GLT + AMP + ASN + PROTON + PPI
168. ASPAMINOTRANS-RXN: 2-KETOGLUTARATE + L-ASPARTATE <=> GLT + OXALACETIC_ACID
169. ASPARAGHYD-RXN: WATER + ASN => AMMONIUM + L-ASPARTATE
170. ASPARTASE-RXN: L-ASPARTATE <=> AMMONIUM + FUM
171. ASPARTATE-SEMIALDEHYDE-DEHYDROGENASE-RXN: PROTON + NADPH + L-BETA-ASPARTYL-P => NADP + L-ASPARTATE-SEMIALDEHYDE + Pi
172. ASPARTATEKIN-RXN: ATP + L-ASPARTATE <=> L-BETA-ASPARTYL-P + ADP
173. ASPCARBTRANS-RXN: CARBAMOYL-P + L-ASPARTATE <=> PROTON + Pi + CARBAMYUL-L-ASPARTATE
174. ASPDECARBOX-RXN: PROTON + L-ASPARTATE => CARBON-DIOXIDE + B-ALANINE
175. ATPPHOSPHORIBOSYLTRANS-RXN: PRPP + ATP + PROTON => PPI + PHOSPHORIBOSYL-ATP
176. ATPSynth: Pi + 4 PROTON_pumped + ADP => WATER + ATP + 3 PROTON
177. ATP_bm_tx: ATP => x_ATP
178. ATPase: WATER + ATP => PROTON + Pi + ADP
179. AcCoA_bm_tx: ACETYL-COA => x_AcCA
180. Ade_nt_mm_tx: x_ADENINE => ADENINE
181. Adenine_bm_tx: ADENINE => x_ADENINE
182. Adenosine_bm_tx: ADENOSINE => x_ADENOSINE
183. Ala_AA_bm_tx: L-ALPHA-ALANINE => x_ALA
184. Arg_AA_bm_tx: ARG => x_ARG
185. Asn_AA_bm_tx: ASN => x_ASN
186. Asp_AA_bm_tx: L-ASPARTATE => x_ASP
187. BADH-RXN: WATER + NAD + BETAINE_ALDEHYDE <=> NADH + 2 PROTON + BETAINE
188. BENZALDEHYDE-DEHYDROGENASE-NAD+-RXN: BENZALDEHYDE + WATER + NAD => BENZOATE + NADH + 2 PROTON
189. BENZALDEHYDE-DEHYDROGENASE-NADP+-RXN: NADP + BENZALDEHYDE + WATER => BENZOATE + 2 PROTON + NADPH
190. BETA-PHOSPHOGLUCOMUTASE-RXN: CPD-448 <=> GLC-6-P
191. BETA-UREIDOPROPIONASE-RXN: WATER + 2 PROTON + 3-UREIDO-PROPIONATE <=> CARBON-DIOXIDE + AMMONIUM + B-ALANINE
192. BETAGALACTOSID-RXN: WATER + Alpha-lactose => GLC + GALACTOSE
193. BISPHOSPHOGLYCERATE-MUTASE-RXN: DPG => 23-DIPHOSPHOGLYCERATE + PROTON
194. BISPHOSPHOGLYCERATE-PHOSPHATASE-RXN: 23-DIPHOSPHOGLYCERATE + WATER => Pi + G3P
195. BRANCHED-CHAINAMINOTRANSFERILEU-RXN: ILE + 2-KETOGLUTARATE <=> GLT + 2-KETO-3-METHYL-VALERATE
196. BRANCHED-CHAINAMINOTRANSFERLEU-RXN: GLT + 2K-4CH3-PENTANOATE => 2-KETOGLUTARATE + LEU
197. BRANCHED-CHAINAMINOTRANSFERVAL-RXN: 2-KETOGLUTARATE + VAL <=> GLT + 2-KETO-ISOVALERATE
198. BTUR2-RXN: ATP + COBINAMIDE <=> ADENOSYLCOBINAMIDE + P3I
199. BUTANAL-DEHYDROGENASE-RXN-(NAD): NADH + PROTON + BUTYRYL-COA => BUTANAL + NAD + CO-A
200. BUTANAL-DEHYDROGENASE-RXN-(NADP): PROTON + NADPH + BUTYRYL-COA => NADP + BUTANAL + CO-A
201. BUTYRYL-COA-DEHYDROGENASE-RXN: BUTYRYL-COA + ETF-Oxidized <=> CROTONYL-COA + ETF-Reduced
202. CARBAMATE-KINASE-RXN: 2 PROTON + CARBAMOYL-P + ADP => CARBON-DIOXIDE + ATP + AMMONIUM
203. CARBODEHYDRAT-RXN: H2CO3 => WATER + CARBON-DIOXIDE
204. CARBOXY-OXOHEPT-ENEDIOATE-DECARBOXY-RXN: CPD-785 + PROTON <=> CARBON-DIOXIDE + CPD-787
205. CARBOXYMETHYLENEBUTENOLIDASE-RXN: WATER + 4-CARBOXYMETHYLENEBUT-2-EN-4-OLIDE => PROTON + CPD-294
206. CARBPSYN-RXN: WATER + 2 ATP + GLN + HCO3 => GLT + 2 PROTON + Pi + CARBAMOYL-P + 2 ADP
207. CARNDETRU-RXN: L-CARNITINYL-COA <=> CROTONOBETAINYL-COA + WATER
208. CATAL-RXN: 2 HYDROGEN-PEROXIDE => 2 WATER + OXYGEN-MOLECULE
209. CATECHOL-12-DIOXYGENASE-RXN: CATECHOL + OXYGEN-MOLECULE => 2 PROTON + CIS-CIS-MUCONATE
210. CDPKIN-RXN: ATP + CDP <=> CTP + ADP
211. CDPREDUCT-RXN: Red-Thioredoxin + CDP => WATER + Ox-Thioredoxin + DCDP
212. CDPdag_synth: PA + CTP <=> CDPdag + PPI
213. CHMS-DEHYDROGENASE-RXN: WATER + NAD + CPD-783 <=> NADH + 2 PROTON + CPD-784
214. CHOLOYLGLYCINE-HYDROLASE-RXN: WATER + GLYCOCHOLIC_ACID <=> CHOLATE + GLY
215. CHORISMATE-SYNTHASE-RXN: 3-ENOLPYRUVYL-SHIKIMATE-5P <=> Pi + CHORISMATE
216. CHORISMATEMUT-RXN: CHORISMATE <=> PREPHENATE
217. CHORPYRLY-RXN: CHORISMATE <=> PYRUVATE + 4-hydroxybenzoate
218. CITLY-RXN: CIT => ACET + OXALACETIC_ACID
219. CITSYN-RXN: WATER + OXALACETIC_ACID + ACETYL-COA => PROTON + CIT + CO-A
220. CLPN_bm_tx: CLPN => x_CLPN
221. CLPN_synth: 2 PG <=> CLPN + GLYCEROL
222. CO2_tx: CARBON-DIOXIDE => x_CO2
223. COBALADENOSYLTRANS-RXN: ATP + COB-I-ALAMIN <=> ADENOSYLCOBALAMIN + P3I
224. COBALAMIN5PSYN-RXN: ADENOSYLCOBINAMIDE-GDP + ALPHA-RIBAZOLE-5-P <=> PROTON + ADENOSYLCOBALAMIN-5-P + GMP
225. COBALAMINSYN-RXN: ADENOSYLCOBINAMIDE-GDP + ALPHA-RIBAZOLE <=> ADENOSYLCOBALAMIN + PROTON + GMP
226. COBINAMIDEKIN-RXN: ADENOSYLCOBINAMIDE + ATP <=> PROTON + ADENOSYLCOBINAMIDE-P + ADP
227. COBINPGUANYLYLTRANS-RXN: PROTON + GTP + ADENOSYLCOBINAMIDE-P <=> PPI + ADENOSYLCOBINAMIDE-GDP
228. CPM-KDOSYNTH-RXN: KDO + CTP <=> CMP-KDO + PPI
229. CTPSYN-RXN: WATER + UTP + ATP + GLN => GLT + 2 PROTON + Pi + CTP + ADP
230. CTP_bm_tx: CTP => x_CTP
231. CYSTATHIONINE-BETA-LYASE-RXN: WATER + L-CYSTATHIONINE => PYRUVATE + AMMONIUM + HOMO-CYS
232. CYTDEAM-RXN: WATER + PROTON + CYTOSINE <=> URACIL + AMMONIUM
233. CYTIDEAM-RXN: WATER + PROTON + DEOXYCYTIDINE <=> AMMONIUM + DEOXYURIDINE
234. CYTIDEAM2-RXN: WATER + PROTON + CYTIDINE <=> AMMONIUM + URIDINE
235. CYTIDINEKIN-RXN: GTP + CYTIDINE => GDP + PROTON + CMP
236. CYTIKIN-RXN: ATP + CYTIDINE => PROTON + CMP + ADP
237. CYTOCHROME-C-OXIDASE-RXN: 8 PROTON + 4 Cytochromes-C-Reduced + OXYGEN-MOLECULE => 4 Cytochromes-C-Oxidized + 2 WATER + 4 PROTON_pumped
238. CYTOCHROME-C-PEROXIDASE-RXN: HYDROGEN-PEROXIDE + 2 PROTON + 2 Cytochromes-C-Reduced => 2 Cytochromes-C-Oxidized + 2 WATER
239. Cl_tx: x_CL- => CL-
240. CoA_bm_tx: CO-A => x_CoA
241. Cys_AA_bm_tx: CYS => x_CYS
242. D-LACTATE-DEHYDROGENASE-CYTOCHROME-RXN: 2 Cytochromes-C-Oxidized + D-LACTATE => PYRUVATE + 2 PROTON + 2 Cytochromes-C-Reduced
243. D-LACTATE_bp_tx: D-LACTATE => x_D-LACTATE
244. D-PPENTOMUT-RXN: DEOXY-D-RIBOSE-1-PHOSPHATE <=> DEOXY-RIBOSE-5P
245. D-RIBULOKIN-RXN: D-RIBULOSE + ATP => PROTON + RIBULOSE-5P + ADP
246. DADPKIN-RXN: ATP + DADP <=> DATP + ADP
247. DAHPSYN-RXN: WATER + ERYTHROSE-4P + PHOSPHO-ENOL-PYRUVATE <=> 3-DEOXY-D-ARABINO-HEPTULOSONATE-7-P + Pi
248. DALADALALIG-RXN: ATP + 2 D-ALANINE => D-ALA-D-ALA + PROTON + Pi + ADP
249. DAPASYN-RXN: 8-AMINO-7-OXONONANOATE + S-ADENOSYLMETHIONINE <=> S-ADENOSYL-4-METHYLTHIO-2-OXOBUTANOATE + DIAMINONONANOATE
250. DARAB5PISOM-RXN: ARABINOSE-5P <=> RIBULOSE-5P
251. DCDPKIN-RXN: ATP + DCDP <=> DCTP + ADP
252. DCTP-DEAM-RXN: WATER + PROTON + DCTP <=> AMMONIUM + DUTP
253. DCTP-PYROPHOSPHATASE-RXN: WATER + DCTP => PROTON + PPI + DCMP
254. DCYSDESULF-RXN: WATER + D-CYSTEINE => PYRUVATE + AMMONIUM + HS
255. DEHYDDEOXGALACTKIN-RXN: 2-DEHYDRO-3-DEOXY-D-GALACTONATE + ATP <=> PROTON + DEHYDRO-DEOXY-GALACTONATE-PHOSPHATE + ADP
256. DEHYDDEOXPHOSGALACT-ALDOL-RXN: DEHYDRO-DEOXY-GALACTONATE-PHOSPHATE <=> PYRUVATE + GAP
257. DEOXYADENOSINE-KINASE-RXN: DEOXYADENOSINE + ATP <=> PROTON + DAMP + ADP
258. DEOXYADENPHOSPHOR-RXN: DEOXYADENOSINE + Pi <=> DEOXY-D-RIBOSE-1-PHOSPHATE + ADENINE
259. DEOXYADENYLATE-KINASE-RXN: ATP + DAMP <=> DADP + ADP
260. DEOXYGLUCONOKIN-RXN: 2-DEHYDRO-3-DEOXY-D-GLUCONATE + ATP <=> PROTON + 2-KETO-3-DEOXY-6-P-GLUCONATE + ADP
261. DEOXYGUANOSINE-KINASE-RXN: ATP + DEOXYGUANOSINE <=> PROTON + DGMP + ADP
262. DEOXYGUANPHOSPHOR-RXN: Pi + DEOXYGUANOSINE <=> DEOXY-D-RIBOSE-1-PHOSPHATE + GUANINE
263. DEOXYINOPHOSPHOR-RXN: DEOXYINOSINE + Pi <=> HYPOXANTHINE + DEOXY-D-RIBOSE-1-PHOSPHATE
264. DEOXYRIBOSE-P-ALD-RXN: DEOXY-RIBOSE-5P <=> ACETALD + GAP
265. DEPHOSPHOCOAKIN-RXN: ATP + DEPHOSPHO-COA <=> PROTON + CO-A + ADP
266. DETHIOBIOTIN-SYN-RXN: CARBON-DIOXIDE + ATP + DIAMINONONANOATE => 3 PROTON + Pi + DETHIOBIOTIN + ADP
267. DGDPKIN-RXN: ATP + DGDP <=> DGTP + ADP
268. DGTPTRIPHYDRO-RXN: DGTP + WATER => P3I + PROTON + DEOXYGUANOSINE
269. DHBAMPLIG-RXN: ATP + 2-3-DIHYDROXYBENZOATE + PROTON => CPD-62 + PPI
270. DHBDEHYD-RXN: DIHYDRO-DIOH-BENZOATE + NAD <=> NADH + 2-3-DIHYDROXYBENZOATE + PROTON
271. DHHB-METHYLTRANSFER-RXN: OCTAPRENYL-METHYL-OH-METHOXY-BENZQ + S-ADENOSYLMETHIONINE => CPD-9956 + PROTON + ADENOSYL-HOMO-CYS
272. DIAMINOPIMDECARB-RXN: PROTON + MESO-DIAMINOPIMELATE <=> CARBON-DIOXIDE + LYS
273. DIAMINOPIMEPIM-RXN: LL-DIAMINOPIMELATE <=> MESO-DIAMINOPIMELATE
274. DIENOYLCOAREDUCT-RXN: NADP + T2-DECENOYL-COA => T2-C4-DECADIENYL-COA + PROTON + NADPH
275. DIGLUCOACETYL-DOCOSANOATE-HYDROLYSIS-RXN: WATER + DIGLUCOACETYL-DOCOSANOATE => DIGLUCO-DOCOSANOATE + ACET + PROTON
276. DIGLUCODIACETYL-DOCOSANOATE-LYSIS-RXN: WATER + DIGLUCODIACETYL-DOCOSANOATE => ACET + PROTON + DIGLUCOACETYL-DOCOSANOATE
277. DIHYDLIPACETRANS-RXN: DIHYDROLIPOAMIDE + ACETYL-COA => S-ACETYLDIHYDROLIPOAMIDE + CO-A
278. DIHYDRODIPICSYN-RXN: PYRUVATE + L-ASPARTATE-SEMIALDEHYDE <=> WATER + PROTON + CPD-14443
279. DIHYDROFOLATEREDUCT-RXN: DIHYDROFOLATE + PROTON + NADPH => THF + NADP
280. DIHYDROFOLATESYNTH-RXN: GLT + ATP + 7-8-DIHYDROPTEROATE => DIHYDROFOLATE + PROTON + Pi + ADP
281. DIHYDRONEOPTERIN-MONO-P-DEPHOS-RXN: DIHYDRONEOPTERIN-P + WATER <=> Pi + DIHYDRO-NEO-PTERIN
282. DIHYDROOROT-RXN: PROTON + CARBAMYUL-L-ASPARTATE => WATER + DI-H-OROTATE
283. DIHYDROPYRIMIDINASE-RXN: WATER + DI-H-URACIL <=> PROTON + 3-UREIDO-PROPIONATE
284. DIHYDROURACIL-DEHYDROGENASE-NAD+-RXN: NAD + DI-H-URACIL => URACIL + NADH + PROTON
285. DIHYDROXYISOVALDEHYDRAT-RXN: CPD-13357 <=> 2-KETO-ISOVALERATE + WATER
286. DIHYDROXYMETVALDEHYDRAT-RXN: 1-KETO-2-METHYLVALERATE <=> WATER + 2-KETO-3-METHYL-VALERATE
287. DIMESULFREDUCT-RXN: Menaquinols + DMSO <=> CPD-7670 + WATER + Menaquinones
288. DIMETHUROPORDEHYDROG-RXN: DIHYDROSIROHYDROCHLORIN + NAD <=> NADH + 2 PROTON + SIROHYDROCHLORIN
289. DIOHBUTANONEPSYN-RXN: RIBULOSE-5P <=> PROTON + DIHYDROXY-BUTANONE-P + FORMATE
290. DLACTDEHYDROGFAD-RXN: ETR-Quinones + D-LACTATE <=> PYRUVATE + ETR-Quinols
291. DLACTDEHYDROGNAD-RXN: PYRUVATE + NADH + PROTON => NAD + D-LACTATE
292. DMBPPRIBOSYLTRANS-RXN: NICOTINATE_NUCLEOTIDE + DIMETHYLBENZIMIDAZOLE <=> NIACINE + PROTON + ALPHA-RIBAZOLE-5-P
293. DMK-RXN: OCTAPRENYL-DIPHOSPHATE + PROTON + DIHYDROXYNAPHTHOATE => CARBON-DIOXIDE + CPD-12115 + PPI
294. DSERDEAM-RXN: D-SERINE <=> PYRUVATE + AMMONIUM
295. DTDPDEHYDRHAMEPIM-RXN: DTDP-DEOH-DEOXY-GLUCOSE <=> DTDP-DEOH-DEOXY-MANNOSE
296. DTDPDEHYRHAMREDUCT-RXN: DTDP-DEOH-DEOXY-MANNOSE + PROTON + NADPH => NADP + DTDP-RHAMNOSE
297. DTDPGLUCDEHYDRAT-RXN: DTDP-D-GLUCOSE <=> DTDP-DEOH-DEOXY-GLUCOSE + WATER
298. DTDPGLUCOSEPP-RXN: GLC-1-P + PROTON + TTP <=> DTDP-D-GLUCOSE + PPI
299. DTDPKIN-RXN: ATP + TDP <=> TTP + ADP
300. DTMPKI-RXN: ATP + TMP <=> TDP + ADP
301. DUDPKIN-RXN: DUDP + ATP <=> DUTP + ADP
302. DURIDKI-RXN: ATP + DEOXYURIDINE <=> PROTON + DUMP + ADP
303. DUTP-PYROP-RXN: WATER + DUTP <=> PROTON + PPI + DUMP
304. DXPREDISOM-RXN: PROTON + NADPH + DEOXYXYLULOSE-5P => 2-C-METHYL-D-ERYTHRITOL-4-PHOSPHATE + NADP
305. DXS-RXN: PYRUVATE + PROTON + GAP <=> CARBON-DIOXIDE + DEOXYXYLULOSE-5P
306. ENTMULTI-RXN: 6 ATP + 3 2-3-DIHYDROXYBENZOATE + 3 SER => 6 AMP + 3 PROTON + 6 PPI + ENTEROBACTIN
307. ENZRXN-201-RXN: BUTANAL + PROTON + NADPH => NADP + BUTANOL
308. ERYTH4PDEHYDROG-RXN: WATER + NAD + ERYTHROSE-4P <=> NADH + 2 PROTON + ERYTHRONATE-4P
309. ERYTHRON4PDEHYDROG-RXN: NAD + ERYTHRONATE-4P <=> NADH + PROTON + 3OH-4P-OH-ALPHA-KETOBUTYRATE
310. ETHAMLY-RXN: ETHANOL-AMINE => ACETALD + AMMONIUM
311. EtOH_bp_tx: ETOH => x_ethanol
312. F16ALDOLASE-RXN: FRUCTOSE-16-DIPHOSPHATE <=> GAP + DIHYDROXY-ACETONE-PHOSPHATE
313. F16BDEPHOS-RXN: WATER + FRUCTOSE-16-DIPHOSPHATE => Pi + FRUCTOSE-6P
314. FADSYN-RXN: ATP + PROTON + FMN <=> FAD + PPI
315. FAD_bm_tx: FAD => x_FAD
316. FA_Synth: WATER + 7 ATP + 6 PROTON + 14 NADPH + 8 ACETYL-COA <=> 14 NADP + PALMITATE + 7 Pi + 8 CO-A + 7 ADP
317. FESO3OXI-RXN: WATER + SO3 + 2 FE+3 <=> 2 PROTON + SULFATE + 2 FE+2
318. FGAMSYN-RXN: 5-P-RIBOSYL-N-FORMYLGLYCINEAMIDE + WATER + ATP + GLN => GLT + 5-PHOSPHORIBOSYL-N-FORMYLGLYCINEAMIDINE + PROTON + Pi + ADP
319. FHLMULTI-RXN: PROTON + FORMATE => CARBON-DIOXIDE + HYDROGEN-MOLECULE
320. FLAVONADPREDUCT-RXN: PROTON + NADPH + Oxidized-flavodoxins => NADP + Reduced-flavodoxins
321. FMNREDUCT-RXN-(NAD): NAD + FMNH2 => NADH + 2 PROTON + FMN
322. FORMATE_bp_tx: FORMATE => x_FORMATE
323. FORMYL-COA-HYDROLASE-RXN: FORMYL-COA + WATER => PROTON + FORMATE + CO-A
324. FORMYLTHFDEFORMYL-RXN: 10-FORMYL-THF + WATER => THF + PROTON + FORMATE
325. FPPSYN-RXN: GERANYL-PP + DELTA3-ISOPENTENYL-PP <=> FARNESYL-PP + PPI
326. FRUCTOKINASE-RXN: ATP + BETA-D-FRUCTOSE => PROTON + FRUCTOSE-6P + ADP
327. FUC4NACTRANS-RXN: TDP-FUC4NAC + C55-PP-GLCNAC-MANNACA <=> PROTON + C55-PP-GLCNAC-MANNACA-FUC4NAC + TDP
328. FUCISOM-RXN: CPD-10329 <=> L-FUCULOSE
329. FUCPALDOL-RXN: FUCULOSE-1P <=> LACTALD + DIHYDROXY-ACETONE-PHOSPHATE
330. FUCULOKIN-RXN: ATP + L-FUCULOSE <=> PROTON + FUCULOSE-1P + ADP
331. FUMHYDR-RXN: MAL <=> WATER + FUM
332. GABATRANSAM-RXN: 2-KETOGLUTARATE + 4-AMINO-BUTYRATE <=> GLT + SUCC-S-ALD
333. GALACTARDEHYDRA-RXN: D-GALACTARATE <=> WATER + 5-KETO-4-DEOXY-D-GLUCARATE
334. GALACTOKIN-RXN: ATP + ALPHA-D-GALACTOSE <=> PROTON + GALACTOSE-1P + ADP
335. GALACTONDEHYDRAT-RXN: D-GALACTONATE <=> 2-DEHYDRO-3-DEOXY-D-GALACTONATE + WATER
336. GALACTURIDYLYLTRANS-RXN: GALACTOSE-1P + UDP-GLUCOSE <=> GLC-1-P + UDP-GALACTOSE
337. GALACTUROISOM-RXN: CPD-15633 <=> D-TAGATURONATE
338. GALPMUT-RXN: UDP-GALACTOSE <=> UDP-D-GALACTO-14-FURANOSE
339. GAPOXNPHOSPHN-RXN: NAD + Pi + GAP <=> NADH + PROTON + DPG
340. GART-RXN: 5-PHOSPHO-RIBOSYL-GLYCINEAMIDE + 10-FORMYL-THF <=> THF + 5-P-RIBOSYL-N-FORMYLGLYCINEAMIDE + PROTON
341. GARTRANSFORMYL2-RXN: 5-PHOSPHO-RIBOSYL-GLYCINEAMIDE + ATP + FORMATE => 5-P-RIBOSYL-N-FORMYLGLYCINEAMIDE + PROTON + Pi + ADP
342. GCVMULTI-RXN: THF + GLY + NAD => CARBON-DIOXIDE + NADH + METHYLENE-THF + AMMONIUM
343. GDPKIN-RXN: GDP + ATP <=> GTP + ADP
344. GDPMANDEHYDRA-RXN: GDP-MANNOSE <=> GDP-4-DEHYDRO-6-DEOXY-D-MANNOSE + WATER
345. GDPPYPHOSKIN-RXN: GDP + ATP <=> AMP + GUANOSINE-5DP-3DP
346. GDPREDUCT-RXN: Red-Thioredoxin + GDP => WATER + Ox-Thioredoxin + DGDP
347. GKI-RXN: GLYCERATE + ATP => PROTON + 2-PG + ADP
348. GLCNACPTRANS-RXN: CPD-9646 + UDP-N-ACETYL-D-GLUCOSAMINE <=> UMP + ACETYL-D-GLUCOSAMINYLDIPHOSPHO-UNDECAPRE
349. GLU6PDEHYDROG-RXN: NADP + GLC-6-P <=> PROTON + NADPH + D-6-P-GLUCONO-DELTA-LACTONE
350. GLUC1PADENYLTRANS-RXN: GLC-1-P + ATP + PROTON => ADP-D-GLUCOSE + PPI
351. GLUC1PURIDYLTRANS-RXN: GLC-1-P + UTP + PROTON <=> PPI + UDP-GLUCOSE
352. GLUCARDEHYDRA-RXN: D-GLUCARATE <=> WATER + 5-KETO-4-DEOXY-D-GLUCARATE
353. GLUCISOM-RXN: ALPHA-GLUCOSE <=> CPD-15382
354. GLUCOKIN-RXN: ATP + GLC => PROTON + GLC-6-P + ADP
355. GLUCONATE-5-DEHYDROGENASE-RXN-(NAD): NADH + PROTON + 5-DEHYDROGLUCONATE => NAD + GLUCONATE
356. GLUCONATE-5-DEHYDROGENASE-RXN-(NADP): PROTON + NADPH + 5-DEHYDROGLUCONATE => NADP + GLUCONATE
357. GLUCONOKIN-RXN: ATP + GLUCONATE <=> CPD-2961 + PROTON + ADP
358. GLUCONOLACT-RXN: WATER + GLC-D-LACTONE => PROTON + GLUCONATE
359. GLUCOSAMINE-6-P-DEAMIN-RXN: CPD-13469 + WATER <=> AMMONIUM + FRUCTOSE-6P
360. GLUCOSE-1-PHOSPHAT-RXN: GLC-1-P + WATER => GLC + Pi
361. GLUCUROISOM-RXN: CPD-15530 <=> FRUCTURONATE
362. GLUCURONATE-REDUCTASE-RXN: PROTON + NADPH + CPD-15530 => NADP + L-GULONATE
363. GLUTAMATE-DEHYDROGENASE-RXN: GLT + WATER + NAD <=> 2-KETOGLUTARATE + NADH + PROTON + AMMONIUM
364. GLUTAMATE-N-ACETYLTRANSFERASE-RXN: GLT + N-ALPHA-ACETYLORNITHINE <=> ACETYL-GLU + L-ORNITHINE
365. GLUTAMATESYN-RXN: 2-KETOGLUTARATE + PROTON + NADPH + GLN => 2 GLT + NADP
366. GLUTAMIDOTRANS-RXN: PHOSPHORIBULOSYL-FORMIMINO-AICAR-P + GLN <=> GLT + PROTON + D-ERYTHRO-IMIDAZOLE-GLYCEROL-P + AICAR
367. GLUTAMIN-RXN: WATER + GLN => GLT + AMMONIUM
368. GLUTAMINESYN-RXN: GLT + ATP + AMMONIUM => PROTON + Pi + GLN + ADP
369. GLUTATHIONE-PEROXIDASE-RXN: HYDROGEN-PEROXIDE + 2 GLUTATHIONE <=> OXIDIZED-GLUTATHIONE + 2 WATER
370. GLUTATHIONE-REDUCT-NADPH-RXN: OXIDIZED-GLUTATHIONE + PROTON + NADPH => NADP + 2 GLUTATHIONE
371. GLUTATHIONE-SYN-RXN: L-GAMMA-GLUTAMYLCYSTEINE + GLY + ATP => PROTON + Pi + GLUTATHIONE + ADP
372. GLUTCYSLIG-RXN: GLT + ATP + CYS => L-GAMMA-GLUTAMYLCYSTEINE + PROTON + Pi + ADP
373. GLUTDECARBOX-RXN: GLT + PROTON <=> CARBON-DIOXIDE + 4-AMINO-BUTYRATE
374. GLUTDEHYD-RXN: 2-KETOGLUTARATE + PROTON + NADPH + AMMONIUM => GLT + NADP + WATER
375. GLUTKIN-RXN: GLT + ATP <=> L-GLUTAMATE-5-P + ADP
376. GLUTRACE-RXN: GLT <=> D-GLT
377. GLUTSEMIALDEHYDROG-RXN: PROTON + NADPH + L-GLUTAMATE-5-P => NADP + L-GLUTAMATE_GAMMA-SEMIALDEHYDE + Pi
378. GLY3KIN-RXN: GLYCERATE + ATP => PROTON + G3P + ADP
379. GLYC3PDEHYDROGBIOSYN-RXN-(NADP): PROTON + NADPH + DIHYDROXY-ACETONE-PHOSPHATE => NADP + GLYCEROL-3P
380. GLYCDEH-RXN: NAD + GLYCEROL <=> DIHYDROXYACETONE + NADH + PROTON
381. GLYCERATE-DEHYDROGENASE-RXN: GLYCERATE + NAD => NADH + PROTON + OH-PYR
382. GLYCEROL-KIN-RXN: ATP + GLYCEROL <=> PROTON + GLYCEROL-3P + ADP
383. GLYCERONE-KINASE-RXN: DIHYDROXYACETONE + ATP <=> PROTON + DIHYDROXY-ACETONE-PHOSPHATE + ADP
384. GLYCOGENSYN-RXN: ADP-D-GLUCOSE => PROTON + Starch + ADP
385. GLYCOLALD-DEHYDROG-RXN: WATER + NAD + GLYCOLALDEHYDE <=> NADH + 2 PROTON + GLYCOLLATE
386. GLYCOLALDREDUCT-RXN: GLYCOL + NAD <=> NADH + PROTON + GLYCOLALDEHYDE
387. GLYCOLATEDEHYDRO-RXN: NAD + GLYCOLLATE <=> NADH + PROTON + GLYOX
388. GLYMALTOPHOSPHORYL-RXN: WATER + Pi + 5 Starch => GLC-1-P + MALTOTETRAOSE
389. GLYOCARBOLIG-RXN: PROTON + 2 GLYOX => CARBON-DIOXIDE + TARTRONATE-S-ALD
390. GLYOHMETRANS-RXN: THF + SER <=> WATER + GLY + METHYLENE-THF
391. GLYOXI-RXN: METHYL-GLYOXAL + GLUTATHIONE => S-LACTOYL-GLUTATHIONE
392. GLYOXII-RXN: WATER + S-LACTOYL-GLUTATHIONE => PROTON + GLUTATHIONE + D-LACTATE
393. GLYOXYLATE-DEHYDROGENASE-ACYLATING-RXN: PROTON + NADPH + OXALYL-COA => NADP + CO-A + GLYOX
394. GLYRIBONUCSYN-RXN: GLY + ATP + 5-P-BETA-D-RIBOSYL-AMINE => 5-PHOSPHO-RIBOSYL-GLYCINEAMIDE + PROTON + Pi + ADP
395. GMKALT-RXN: ATP + DGMP <=> DGDP + ADP
396. GMP-REDUCT-RXN: NADP + IMP + AMMONIUM => 2 PROTON + NADPH + GMP
397. GMP-SYN-GLUT-RXN: WATER + XANTHOSINE-5-PHOSPHATE + ATP + GLN => GLT + AMP + 2 PROTON + PPI + GMP
398. GMP-SYN-NH3-RXN: XANTHOSINE-5-PHOSPHATE + ATP + AMMONIUM => AMP + 2 PROTON + PPI + GMP
399. GPH-RXN: WATER + CPD-67 => Pi + GLYCOLLATE
400. GPPSYN-RXN: CPD-4211 + DELTA3-ISOPENTENYL-PP <=> GERANYL-PP + PPI
401. GSAAMINOTRANS-RXN: GLUTAMATE-1-SEMIALDEHYDE <=> 5-AMINO-LEVULINATE
402. GSPAMID-RXN: WATER + GLUTATHIONYLSPERMIDINE => GLUTATHIONE + SPERMIDINE
403. GSPSYN-RXN: ATP + GLUTATHIONE + SPERMIDINE => PROTON + Pi + GLUTATHIONYLSPERMIDINE + ADP
404. GST-RXN: GLUTATHIONE + 1-CHLORO-24-DINITROBENZENE => CL- + PROTON + S-24-DINITROPHENYLGLUTATHIONE
405. GTP-CYCLOHYDRO-I-RXN: WATER + GTP <=> PROTON + DIHYDRONEOPTERIN-P3 + FORMATE
406. GTP-CYCLOHYDRO-II-RXN: 3 WATER + GTP <=> 2 PROTON + PPI + FORMATE + DIAMINO-OH-PHOSPHORIBOSYLAMINO-PYR
407. GTPPYPHOSKIN-RXN: ATP + GTP <=> AMP + GDP-TP
408. GTP_bm_tx: GTP => x_GTP
409. GUANIDINOBUTANAMIDE-NH3-RXN: 4-GUANIDO-BUTYRAMIDE + WATER => CPD-592 + AMMONIUM
410. GUANINE-DEAMINASE-RXN: WATER + PROTON + GUANINE <=> AMMONIUM + XANTHINE
411. GUANOSINEKIN-RXN: GUANOSINE + ATP => PROTON + GMP + ADP
412. GUANPRIBOSYLTRAN-RXN: PRPP + GUANINE => PPI + GMP
413. GUANYL-KIN-RXN: ATP + GMP <=> GDP + ADP
414. Glc_mm_tx: x_Glc => GLC
415. Gln_AA_bm_tx: GLN => x_GLN
416. Glt_AA_bm_tx: GLT => x_GLT
417. Gly_AA_bm_tx: GLY => x_GLY
418. Gly_aa_mm_tx: x_GLY => GLY
419. Guanine_bm_tx: GUANINE => x_GUANINE
420. Guanosine_bm_tx: GUANOSINE => x_GUANOSINE
421. H2NEOPTERINALDOL-RXN: DIHYDRO-NEO-PTERIN <=> GLYCOLALDEHYDE + AMINO-OH-HYDROXYMETHYL-DIHYDROPTERIDINE
422. H2NEOPTERINP3PYROPHOSPHOHYDRO-RXN: WATER + DIHYDRONEOPTERIN-P3 <=> DIHYDRONEOPTERIN-P + PROTON + PPI
423. H2O_tx: x_WATER <=> WATER
424. H2PTERIDINEPYROPHOSPHOKIN-RXN: ATP + AMINO-OH-HYDROXYMETHYL-DIHYDROPTERIDINE <=> AMP + DIHYDROPTERIN-CH2OH-PP + PROTON
425. H2PTEROATESYNTH-RXN: DIHYDROPTERIN-CH2OH-PP + P-AMINO-BENZOATE <=> PPI + 7-8-DIHYDROPTEROATE
426. HEMN-RXN: COPROPORPHYRINOGEN_III + 2 S-ADENOSYLMETHIONINE <=> 2 CARBON-DIOXIDE + 2 CH33ADO + 2 MET + PROTOPORPHYRINOGEN
427. HIPPURATE-HYDROLASE-RXN: WATER + CPD-425 => BENZOATE + GLY
428. HISTALDEHYD-RXN: WATER + HISTIDINAL + NAD <=> NADH + 2 PROTON + HIS
429. HISTAMINOTRANS-RXN: GLT + IMIDAZOLE-ACETOL-P <=> 2-KETOGLUTARATE + L-HISTIDINOL-P
430. HISTCYCLOHYD-RXN: PHOSPHORIBOSYL-AMP + WATER <=> PHOSPHORIBOSYL-FORMIMINO-AICAR-P
431. HISTIDPHOS-RXN: WATER + L-HISTIDINOL-P <=> HISTIDINOL + Pi
432. HISTOLDEHYD-RXN: NAD + HISTIDINOL <=> HISTIDINAL + NADH + PROTON
433. HISTPRATPHYD-RXN: WATER + PHOSPHORIBOSYL-ATP <=> PHOSPHORIBOSYL-AMP + 2 PROTON + PPI
434. HOMOCYSMET-RXN: HOMO-CYS + CPD-1302 <=> CPD-1301 + MET
435. HOMOCYSMETB12-RXN: 5-METHYL-THF + HOMO-CYS => THF + MET
436. HOMOSERDEHYDROG-RXN-(NAD): L-ASPARTATE-SEMIALDEHYDE + NADH + PROTON => NAD + HOMO-SER
437. HOMOSERDEHYDROG-RXN-(NADP): L-ASPARTATE-SEMIALDEHYDE + PROTON + NADPH => NADP + HOMO-SER
438. HOMOSERINE-O-ACETYLTRANSFERASE-RXN: HOMO-SER + ACETYL-COA <=> CPD-667 + CO-A
439. HOMOSERKIN-RXN: ATP + HOMO-SER <=> O-PHOSPHO-L-HOMOSERINE + PROTON + ADP
440. HOMSUCTRAN-RXN: HOMO-SER + SUC-COA <=> O-SUCCINYL-L-HOMOSERINE + CO-A
441. HYDROXY-MANDELATE-RACEMASE-RXN: CPD-106 <=> CPD-105
442. HYDROXYHEPTA-DIENEDIOATE-HYDROXY-RXN: WATER + CPD-787 <=> CPD-804
443. HYDROXYPYRUVATE-REDUCTASE-RXN-(NADP): PROTON + NADPH + OH-PYR => NADP + GLYCERATE
444. HYPOXANPRIBOSYLTRAN-RXN: HYPOXANTHINE + PRPP => IMP + PPI
445. His_AA_bm_tx: HIS => x_HIS
446. Hypoxanthine_bm_tx: HYPOXANTHINE => x_HYPOXANTHINE
447. IGPSYN-RXN: PROTON + CARBOXYPHENYLAMINO-DEOXYRIBULOSE-P <=> WATER + CARBON-DIOXIDE + INDOLE-3-GLYCEROL-P
448. IMIDPHOSDEHYD-RXN: D-ERYTHRO-IMIDAZOLE-GLYCEROL-P <=> WATER + IMIDAZOLE-ACETOL-P
449. IMP-DEHYDROG-RXN: WATER + IMP + NAD <=> XANTHOSINE-5-PHOSPHATE + NADH + PROTON
450. IMPCYCLOHYDROLASE-RXN: PHOSPHORIBOSYL-FORMAMIDO-CARBOXAMIDE => WATER + IMP
451. INOPHOSPHOR-RXN: Pi + INOSINE <=> HYPOXANTHINE + RIBOSE-1P
452. INORGPYROPHOSPHAT-RXN: WATER + PPI => PROTON + 2 Pi
453. INOSINEKIN-RXN: ATP + INOSINE => IMP + PROTON + ADP
454. IPPISOM-RXN: DELTA3-ISOPENTENYL-PP <=> CPD-4211
455. ISOCHORMAT-RXN: WATER + ISOCHORISMATE <=> PYRUVATE + DIHYDRO-DIOH-BENZOATE
456. ISOCHORSYN-RXN: CHORISMATE <=> ISOCHORISMATE
457. ISOCIT-CLEAV-RXN: THREO-DS-ISO-CITRATE <=> SUC + GLYOX
458. ISOCITDEH-RXN: THREO-DS-ISO-CITRATE + NADP => 2-KETOGLUTARATE + CARBON-DIOXIDE + NADPH
459. ISOCITRATE-DEHYDROGENASE-NAD+-RXN: THREO-DS-ISO-CITRATE + NAD => 2-KETOGLUTARATE + CARBON-DIOXIDE + NADH
460. ISPH2-RXN-(NAD): NADH + HYDROXY-METHYL-BUTENYL-DIP + PROTON => WATER + NAD + DELTA3-ISOPENTENYL-PP
461. ISPH2-RXN-(NADP): HYDROXY-METHYL-BUTENYL-DIP + PROTON + NADPH => NADP + WATER + DELTA3-ISOPENTENYL-PP
462. Ile_AA_bm_tx: ILE => x_ILE
463. Inosine_bm_tx: INOSINE => x_INOSINE
464. KDGALDOL-RXN: 5-KETO-4-DEOXY-D-GLUCARATE <=> PYRUVATE + TARTRONATE-S-ALD
465. KDO-8PPHOSPHAT-RXN: KDO-8P + WATER => KDO + Pi
466. KDO-8PSYNTH-RXN: ARABINOSE-5P + WATER + PHOSPHO-ENOL-PYRUVATE <=> KDO-8P + Pi
467. KDOTRANS-RXN: CMP-KDO + LIPID-IV-A <=> PROTON + KDO-LIPID-IVA + CMP
468. KDOTRANS2-RXN: CMP-KDO + KDO-LIPID-IVA <=> KDO2-LIPID-IVA + PROTON + CMP
469. KDPGALDOL-RXN: 2-KETO-3-DEOXY-6-P-GLUCONATE <=> PYRUVATE + GAP
470. KDUD-RXN: NAD + DE-O-GLUCONATE => NADH + PROTON + DE-O-K-GLUCONATE
471. KETOBUTFORMLY-RXN: 2-OXOBUTANOATE + CO-A <=> FORMATE + PROPIONYL-COA
472. KETOGAL-DEHYDROXY-RXN: PROTON + NADPH + CPD-1242 => NADP + GALACTOSE
473. KETOGLUCOSE-REDUCTASE-RXN: PROTON + NADPH + 3-DEHYDRO-ALPHA-GLUCOSE => NADP + ALPHA-GLUCOSE
474. KETOHEXOKINASE-RXN: ATP + BETA-D-FRUCTOSE => PROTON + FRU1P + ADP
475. KETOLACTOSE-RXN: WATER + 3-KETOLACTOSE => GLC + CPD-1242
476. KETOTETROSE-PHOSPHATE-ALDOLASE-RXN: ERYTHRULOSE-1P => FORMALDEHYDE + DIHYDROXY-ACETONE-PHOSPHATE
477. L-ARA4N-MODIFIED-KDO2-LIPID-A_sink_tx: L-ARA4N-MODIFIED-KDO2-LIPID-A => x_L-ARA4N-MODIFIED-KDO2-LIPID-A
478. L-ASPARTATE-OXID-RXN: L-ASPARTATE + OXYGEN-MOLECULE => IMINOASPARTATE + HYDROGEN-PEROXIDE + PROTON
479. L-GLN-FRUCT-6-P-AMINOTRANS-RXN: GLN + FRUCTOSE-6P <=> GLT + D-GLUCOSAMINE-6-P
480. L-GULONOLACTONE-OXIDASE-RXN: L-GULONO-1-4-LACTONE + OXYGEN-MOLECULE <=> CPD-329 + HYDROGEN-PEROXIDE
481. L-IDITOL-2-DEHYDROGENASE-RXN: NAD + CPD-369 => CPD-15616 + NADH + PROTON
482. L-IDONATE-2-DEHYDROGENASE-RXN: NADP + L-IDONATE => PROTON + NADPH + 5-DEHYDROGLUCONATE
483. L-LACTATE-DEHYDROGENASE-CYTOCHROME-RXN: 2 Cytochromes-C-Oxidized + L-LACTATE <=> PYRUVATE + 2 PROTON + 2 Cytochromes-C-Reduced
484. L-LACTATE-DEHYDROGENASE-RXN: PYRUVATE + NADH + PROTON => NAD + L-LACTATE
485. LACTALDDEHYDROG-RXN: WATER + NAD + LACTALD <=> NADH + 2 PROTON + L-LACTATE

This is MODEL2507240001 (BioModels MODEL2507240001). (part 3 of 5)